# 5-Methylthiopentanaldoxime
KEGG compound C17245
Also called: (E)-5-(Methylthio)pentanaldoxime

[Properties]
Formula: C6H13NOS
Exact mass: 147.0718
Mol weight: 147.24

[Reactions]
Dihomomethionine + 2 [Reduced NADPH---hemoprotein reductase] + 2 Oxygen <=> 5-Methylthiopentanaldoxime + 2 [Oxidized NADPH---hemoprotein reductase] + CO2 + 3 H2O (R08670, EC 1.14.14.42)

[Pathways]
Glucosinolate biosynthesis (map00966)
Biosynthesis of secondary metabolites (map01110)
2-Oxocarboxylic acid metabolism (map01210)

[Cross-references]
PubChem: 96023653
NIKKAJI: J1.570.410A
